Regulog: TPP - Sphingomonadales
Species: Sphingomonadales
Database: RegPrecise 3
Biological process: Thiamine biosynthesis
Effector: Thiamine pyrophosphate
Regulator family: RF00059
Regulator type: RNA regulatory element
Genomes: Erythrobacter sp. NAP1 (1 genes); Zymomonas mobilis subsp. mobilis ZM4 (1 genes); Novosphingobium aromaticivorans DSM 12444 (1 genes); Erythrobacter litoralis HTCC2594 (2 genes); Sphingopyxis alaskensis RB2256 (1 genes); Sphingomonas wittichii RW1 (1 genes); Sphingobium japonicum UT26S (2 genes)

Regulated gene orthologs, most conserved first:
- thiC (Thiamin biosynthesis protein ThiC): 7 of 7 genomes (NAP1_10193, ZMO0172, Saro_1824, ELI_09800, Sala_2370, Swit_3201, SJA_C1-33680)
- ELI_09805 (hypothetical protein): 2 of 7 genomes (ELI_09805, SJA_C1-33690)
